Organism: Homo sapiens
Source: DisGeNet, disease

Members (4):
- ITGA2B, ITGB3, KLKB1, SERPIND1

Category: External Carotid Artery Thrombosis